ATOH8: innate immunity interactions
Curated in InnateDB. Organism: Homo sapiens.

- LYL1 interacts with ATOH8 (physical association; ATOH8 dna). chromatin immunoprecipitation array, lymphocyte, chronic myeloid leukemia cell line, PMID 18160048